RHEA:41307: 1-octadecanoyl-2-(9Z,12Z,15Z-octadecatrienoyl)-sn-glycero-3-phosphocholine + H2O = (9Z,12Z,15Z)-octadecatrienoate + 1-octadecanoyl-sn-glycero-3-phosphocholine + H(+)

Left side:
- 1-octadecanoyl-2-(9Z,12Z,15Z-octadecatrienoyl)-sn-glycero-3-phosphocholine [1-stearoyl-2-(α-linolenoyl)-sn-glycero-3-phosphocholine]: CHEBI:78022; formula C44H82NO8P, charge 0; SMILES CC/C=C\C/C=C\C/C=C\CCCCCCCC(=O)O[C@H](COC(=O)CCCCCCCCCCCCCCCCC)COP(=O)([O-])OCC[N+](C)(C)C
- H2O [water]: CHEBI:15377; formula H2O, charge 0; SMILES O
Right side:
- (9Z,12Z,15Z)-octadecatrienoate [α-linolenate]: CHEBI:32387; formula C18H29O2, charge -1; SMILES CC/C=C\C/C=C\C/C=C\CCCCCCCC(=O)[O-]
- 1-octadecanoyl-sn-glycero-3-phosphocholine [1-stearoyl-sn-glycero-3-phosphocholine]: CHEBI:73858; formula C26H54NO7P, charge 0; SMILES CCCCCCCCCCCCCCCCCC(=O)OC[C@@H](O)COP(=O)([O-])OCC[N+](C)(C)C
- H(+) [hydron]: CHEBI:15378; formula H, charge 1; SMILES [H+]
Reaction SMILES (left to right): CC/C=C\C/C=C\C/C=C\CCCCCCCC(=O)O[C@H](COC(=O)CCCCCCCCCCCCCCCCC)COP(=O)([O-])OCC[N+](C)(C)C.[H]O[H]>>CC/C=C\C/C=C\C/C=C\CCCCCCCC(=O)[O-].CCCCCCCCCCCCCCCCCC(=O)OC[C@@H](O)COP(=O)([O-])OCC[N+](C)(C)C.[H+]
Status: approved, chemically balanced.

Enzymes curated in Swiss-Prot (7 proteins, 7 organisms):
- Homo sapiens (Human): PLA2G4A, Cytosolic phospholipase A2 (P47712; physiological direction left-to-right; experimental; PMID:7794891)
- Bos taurus (Bovine): PLA2G4A, Cytosolic phospholipase A2 (A4IFJ5; physiological direction left-to-right; by similarity)
- Equus caballus (Horse): PLA2G4A, Cytosolic phospholipase A2 (O77793; physiological direction left-to-right; by similarity)
- Mus musculus (Mouse): Pla2g4a, Cytosolic phospholipase A2 (P47713; physiological direction left-to-right; by similarity)
- Oryctolagus cuniculus (Rabbit): PLA2G4A, Cytosolic phospholipase A2 (Q9TT38; physiological direction left-to-right; by similarity)
- Pongo abelii (Sumatran orangutan) (Pongo pygmaeus abelii): PLA2G4A, Cytosolic phospholipase A2 (Q5R8A5; physiological direction left-to-right; by similarity)
- Rattus norvegicus (Rat): Pla2g4a, Cytosolic phospholipase A2 (P50393; physiological direction left-to-right; by similarity)

Literature: PMID:7794891
